Reaction: 2 (1R,6S)-6-Amino-5-oxocyclohex-2-ene-1-carboxylate <=> (1R,6R)-1,4,5,5a,6,9-Hexahydrophenazine-1,6-dicarboxylate + 2 H2O
KEGG reaction R11493

Equation
2 (1R,6S)-6-Amino-5-oxocyclohex-2-ene-1-carboxylate <=> (1R,6R)-1,4,5,5a,6,9-Hexahydrophenazine-1,6-dicarboxylate + 2 H2O

Compounds
- H2O (C00001, H2O)
- (1R,6S)-6-Amino-5-oxocyclohex-2-ene-1-carboxylate (C19831, C7H9NO3)
- (1R,6R)-1,4,5,5a,6,9-Hexahydrophenazine-1,6-dicarboxylate (C21408, C14H14N2O4)

Orthologs
- phenazine biosynthesis protein (phzA_B, K20260)
